EC 1.13.11.27: 4-hydroxyphenylpyruvate dioxygenase

Reaction catalysed:
- 3-(4-hydroxyphenyl)pyruvate + O2 = homogentisate + CO2
Other names: 4-hydroxyphenylpyruvate hydroxylase; p-hydroxyphenylpyruvate dioxygenase; p-hydroxyphenylpyruvate oxidase
Comments:
- Formerly EC 1.14.2.2 and EC 1.99.1.14.
Class: Oxidoreductases (EC 1.-.-.-) > Acting on single donors with incorporation of molecular oxygen (oxygenases). The oxygen incorporated need not be derived from O2 (EC 1.13.-.-) > With incorporation of two atoms of oxygen (EC 1.13.11.-)
Rhea reactions: 3-(4-hydroxyphenyl)pyruvate + O2 = homogentisate + CO2 (RHEA:16189)
Cofactors recorded on its proteins: Fe cation (25), Fe(2+) (5), Fe(3+) (1)
Pathways recorded on its proteins:
- Amino-acid degradation; L-phenylalanine degradation; acetoacetate and fumarate from L-phenylalanine (28)
- Cofactor biosynthesis; prenylquinone biosynthesis (4)
- Secondary metabolite biosynthesis (1)

Swiss-Prot proteins (31 in 30 organisms):
- Arabidopsis thaliana (Mouse-ear cress): HPD (P93836)
- Aspergillus fumigatus (strain ATCC MYA-4609 / CBS 101355 / FGSC A1100 / Af293) (Neosartorya fumigata): hppD (Q4WHU1), AFUA_4G10620 (Q4WPV8)
- Bos taurus (Bovine): HPD (Q5EA20)
- Caenorhabditis briggsae: hpd-1 (Q60Y65)
- Caenorhabditis elegans: hpd-1 (Q22633)
- Coccidioides immitis (strain RS) (Valley fever fungus): TCRP (Q1E803)
- Coccidioides posadasii (strain C735) (Valley fever fungus): TCRP (P0CW94)
- Coccidioides posadasii (strain RMSCC 757 / Silveira) (Valley fever fungus): TCRP (E9CWP5)
- Coleus scutellarioides (Coleus) (Plectranthus scutellarioides): Q9ARF9
- Danio rerio (Zebrafish) (Brachydanio rerio): hpda (Q6TGZ5)
- Daucus carota (Wild carrot): O23920
- Dictyostelium discoideum (Social amoeba): hpd (Q76NV5)
- Homo sapiens (Human): HPD (P32754)
- Hordeum vulgare (Barley): O48604
- Legionella pneumophila (strain Corby): lly (P69053)
- Legionella pneumophila subsp. pneumophila (strain Philadelphia 1 / ATCC 33152 / DSM 7513): lly (Q5ZT84)
- Mus musculus (Mouse): Hpd (P49429)
- Neurospora crassa (strain ATCC 24698 / 74-OR23-1A / CBS 708.71 / DSM 1257 / FGSC 987): B23G1.170 (Q872T7)
- Penicillium shearii (Eupenicillium shearii): kpbA (P9WEE2)
- Pseudomonas aeruginosa (strain ATCC 15692 / DSM 22644 / CIP 104116 / JCM 14847 / LMG 12228 / 1C / PRS 101 / PAO1): hpd (Q9I576)
- Pseudomonas sp. (strain P.J. 874): hpd (P80064)
- Pyricularia oryzae (strain 70-15 / ATCC MYA-4617 / FGSC 8958) (Rice blast fungus) (Magnaporthe oryzae): HPD4 (Q96X22)
- Rattus norvegicus (Rat): Hpd (P32755)
- Streptomyces avermitilis (strain ATCC 31267 / DSM 46492 / JCM 5070 / NBRC 14893 / NCIMB 12804 / NRRL 8165 / MA-4680): hpd (Q53586)
- Streptomyces coelicolor (strain ATCC BAA-471 / A3(2) / M145): hpd (Q9S2F4)
- Sus scrofa (Pig): HPD (Q02110)
- Tetrahymena thermophila: TFA (Q27203)
- Xenopus tropicalis (Western clawed frog) (Silurana tropicalis): hpd (Q5BKL0)
- Yarrowia lipolytica (strain CLIB 122 / E 150) (Yeast) (Candida lipolytica): YALI0B21846g (Q6CDR5)
- Zymoseptoria tritici (Speckled leaf blotch fungus) (Septoria tritici): HPPD (O42764)
